References for The Synthetic alpha-Helical Nanopore Reactor (pPor) Family (TC 1.D.241)

Das, A.D., V. K, S.D. S, and K.R. Mahendran. (2023). Synthetic α-Helical Nanopore Reactor for Chemical Sensing. JACS Au 3: 2467-2477.